Organism: Homo sapiens
Location: Endoplasmic reticulum membrane; Single-pass membrane protein; Microsome membrane; Single- pass membrane protein
General function: Involved in heme binding
Specific function: Receptor for progesterone
Domains: Cyt-b5 (PF00173)

## Associated metabolites
Heme; Fe2+; Progesterone

## Gene Ontology
Function: cation binding; iron ion binding; heme binding; ion binding; transition metal ion binding; binding; metal ion binding

## References
PMID 15489334, PMID 18669648, PMID 19690332, PMID 18691976, PMID 19369195, PMID 15302935, PMID 17081983, PMID 17924679, PMID 18088087, PMID 19413330, PMID 17487921, PMID 17287340, PMID 18318008, PMID 16565220, PMID 19367720, PMID 9705155, PMID 11697142

Protein: Membrane-associated progesterone receptor component 1 (gene PGRMC1, UniProt O00264, HMDBP08664); also called mPR